Selenite (cpd03387) in ModelSEED biochemistry

formula O3Se, charge -2, mass 129.0; SMILES O=[Se]([O-])[O-]; InChIKey MCAHWIHFGHIESP-UHFFFAOYSA-L

Synonyms: SeO32-; Selenit; Selenite ion; [SeO3](2-); trioxidoselenate(2-); trioxoselenate(2-); trioxoselenate(IV)

KEGG C05684; MetaCyc SELENITE; ChEBI 18212; BiGG slnt

Formed in:
- Selenium <=> Selenite (rxn02572)
- H2O + Selenide + A <=> Selenite + AH2 (rxn06419, EC 1.8.99.1)
- Selenide + Oxidizedferredoxin <=> Selenite + Reducedferredoxin (rxn06422, EC 1.8.7.1)
- NADPH + 3'-Phosphoadenylylselenate <=> NADP + Selenite + 3',5'-Adenosine 5'-diphosphate (rxn06819)
- NADPH + 3'-Phosphoadenylylselenate => NADP + Adenosine 3-5-bisphosphate + H+ + Selenite (rxn11637)
- 3 H2O + Selenide + 3 A <=> 2 H+ + Selenite + 3 AH2 (rxn11986, EC 1.8.99.1)
- 3 H2O + Selenide + 6 Oxidizedferredoxin <=> 7 H+ + Selenite + 6 Reducedferredoxin (rxn11987, EC 1.8.7.1)
- 2 GSH + Adenylylselenate => AMP + 2 H+ + Oxidized glutathione + Selenite (rxn23130, EC 1.8.4.9)
- H2O [inside] + ATP [inside] + Selenite [outside] => ADP [inside] + Phosphate [inside] + H+ [inside] + Selenite [inside] (rxn29219)
- H2O + Selenide + Oxidizedferredoxin <=> Selenite + Reducedferredoxin (rxn31438)
- Selenite [inside] <=> Selenite [outside] (rxn32983)
- 3 H2O + Selenodiglutathione => 4 GSH + 2 H+ + Selenite (rxn43099)
- Zn2+ [outside] + H2CO3 [outside] + Selenite [outside] <=> Zn2+ [inside] + H2CO3 [inside] + Selenite [inside] (rxn55226)
Consumed in:
- 4 NADPH + 3 H+ + Selenite => 3 H2O + 4 NADP + Selenide (rxn02570, EC 1.8.1.2)
- AMP + H+ + Cytochrome c3+ + Selenite <=> Cytochrome c2+ + Adenylylselenate (rxn03371, EC 1.8.99.2)
- 3 NADP + 10 H+ + Selenite => 3 H2O + 3 NADPH + Selenide (rxn06418, EC 1.8.1.2)
- H2O + Selenite + A <=> Selenate + AH2 (rxn07210, EC 1.97.1.9)
- 3 NADPH + 4 H+ + Selenite => 3 H2O + 3 NADP + Selenide (rxn11571, EC 1.8.1.-, 1.8.1.9)
- AMP + 2 H+ + 2 Cytochrome c3+ + Selenite <=> 2 Cytochrome c2+ + Adenylylselenate (rxn13994, EC 1.8.99.2)
- 4 GSH + 2 H+ + Selenite => 3 H2O + Oxidized glutathione + Selenodiglutathione (rxn16208)
- H2O + Selenite + Acceptor <=> Selenate + Donor-H2 (rxn26004, EC 1.97.1.9)
- H2O + Selenite + Sulfur-Acceptors <=> 2 H+ + Selenate + Donor-H2 (rxn48876)
- H2O + Selenite + Menaquinone 8 <=> Selenate + Menaquinol 8 (rxn50333)
- H2O + Selenite + a_quinone <=> Selenate + a quinol (rxn53187)